# 4-hydroxybenzoyl-CoA reductase
EC 1.1.7.1
Class: Oxidoreductases > Acting on the CH-OH group of donors > With an iron-sulfur protein as acceptor
Systematic name: benzoyl-CoA:oxidized ferredoxin oxidoreductase
Also called: 4-hydroxybenzoyl-CoA reductase (dehydroxylating); 4-hydroxybenzoyl-CoA:(acceptor) oxidoreductase; benzoyl-CoA:acceptor oxidoreductase

Reaction:
  benzoyl-CoA + oxidized ferredoxin + H2O = 4-hydroxybenzoyl-CoA + reduced ferredoxin

Reactions in KEGG:
  4-Hydroxybenzoyl-CoA + Reduced ferredoxin <=> Benzoyl-CoA + Oxidized ferredoxin + H2O (R05316)

Substrates:
  benzoyl-CoA; oxidized ferredoxin; H2O

Products:
  4-hydroxybenzoyl-CoA; reduced ferredoxin

Pathways:
  Benzoate degradation (map00362)
  Aminobenzoate degradation (map00627)
  Metabolic pathways (map01100)
  Microbial metabolism in diverse environments (map01120)

Comment:
  A molybdenum-flavin-iron-sulfur protein that is involved in the anaerobic pathway of phenol metabolism in bacteria. A ferredoxin with two [4Fe-4S] clusters functions as the natural electron donor [3].

Orthologs:
  4-hydroxybenzoyl-CoA reductase subunit alpha (hcrA, hbaC, K04108)
  4-hydroxybenzoyl-CoA reductase subunit beta (hcrB, hbaD, K04109)
  4-hydroxybenzoyl-CoA reductase subunit gamma (hcrC, hbaB, K04107)

History:
  EC 1.1.7.1 created 2000 as EC 1.3.99.20, transferred 2011 to EC 1.3.7.9, transferred 2020 to EC 1.1.7.1

References:
  Glockler R et al. Reductive dehydroxylation of 4-hydroxybenzoyl-CoA to benzoyl-CoA in a denitrifying, phenol-degrading Pseudomonas species. FEBS Lett 251:237-40 (1989) PMID:2753161
  Heider J et al. Differential induction of enzymes involved in anaerobic metabolism of aromatic compounds in the denitrifying bacterium Thauera aromatica. Arch Microbiol 170:120-31 (1998) PMID:9683649
  Breese K and Fuchs G. 4-Hydroxybenzoyl-CoA reductase (dehydroxylating) from the denitrifying bacterium Thauera aromatica--prosthetic groups, electron donor, and genes of a member of the molybdenum-flavin-iron-sulfur proteins. Eur J Biochem 251:916-23 (1998) PMID:9490068
  Brackmann R and Fuchs G. Enzymes of anaerobic metabolism of phenolic compounds. 4-Hydroxybenzoyl-CoA reductase (dehydroxylating) from a denitrifying Pseudomonas species. Eur J Biochem 213:563-71 (1993) PMID:8477729
  Heider J and Fuchs G. Anaerobic metabolism of aromatic compounds. Eur J Biochem 243:577-96 (1997) PMID:9057820
